RHEA:17129: phosphoribosylformylglycinamidine synthase (part 2 of 2)

- Methanothermobacter thermautotrophicus (strain ATCC 29096 / DSM 1053 / JCM 10044 / NBRC 100330 / Delta H) (Methanobacterium thermoautotrophicum): purQ, Phosphoribosylformylglycinamidine synthase subunit PurQ (O26270; by sequence model); purS, Phosphoribosylformylglycinamidine synthase subunit PurS (O26271; by sequence model); purL, Phosphoribosylformylglycinamidine synthase subunit PurL (O27427; by sequence model)
- Methanothrix thermoacetophila (strain DSM 6194 / JCM 14653 / NBRC 101360 / PT) (Methanosaeta thermophila): purQ, Phosphoribosylformylglycinamidine synthase subunit PurQ (A0B5C6; by sequence model); purL, Phosphoribosylformylglycinamidine synthase subunit PurL (A0B5C7; by sequence model)
- Methylobacillus flagellatus (strain ATCC 51484 / DSM 6875 / VKM B-1610 / KT): purL, Phosphoribosylformylglycinamidine synthase (Q1H2I8; by sequence model)
- Methylocella silvestris (strain DSM 15510 / CIP 108128 / LMG 27833 / NCIMB 13906 / BL2): purL, Phosphoribosylformylglycinamidine synthase subunit PurL (B8EPE8; by sequence model)
- Moorella thermoacetica (strain ATCC 39073 / JCM 9320): purQ, Phosphoribosylformylglycinamidine synthase subunit PurQ (Q2RGU4; by sequence model); purL, Phosphoribosylformylglycinamidine synthase subunit PurL (Q2RGU5; by sequence model)
- Mus musculus (Mouse): Pfas, Phosphoribosylformylglycinamidine synthase (Q5SUR0)
- Mycobacterium avium (strain 104): purL, Phosphoribosylformylglycinamidine synthase subunit PurL (A0QAT1; by sequence model)
- Mycobacterium bovis (strain ATCC BAA-935 / AF2122/97): purL, Phosphoribosylformylglycinamidine synthase subunit PurL (P0A5T9; by sequence model); purQ, Phosphoribosylformylglycinamidine synthase subunit PurQ (P65903; by sequence model)
- Mycobacterium bovis (strain BCG / Pasteur 1173P2): purL, Phosphoribosylformylglycinamidine synthase subunit PurL (A1KGT6; by sequence model)
- Mycobacterium bovis (strain BCG / Tokyo 172 / ATCC 35737 / TMC 1019): purL, Phosphoribosylformylglycinamidine synthase subunit PurL (C1ALD8; by sequence model)
- Mycobacterium leprae (strain Br4923): purL, Phosphoribosylformylglycinamidine synthase subunit PurL (B8ZSV5; by sequence model)
- Mycobacterium leprae (strain TN): ML2219.1, Phosphoribosylformylglycinamidine synthase subunit PurS (O05755; by sequence model); purQ, Phosphoribosylformylglycinamidine synthase subunit PurQ (O05756; by sequence model); purL, Phosphoribosylformylglycinamidine synthase subunit PurL (Q50023; by sequence model)
- Mycobacterium tuberculosis (strain ATCC 25177 / H37Ra): purL, Phosphoribosylformylglycinamidine synthase subunit PurL (A5U0J2; by sequence model)
- Mycobacterium tuberculosis (strain ATCC 25618 / H37Rv): purQ, Phosphoribosylformylglycinamidine synthase subunit PurQ (P9WHL5; by sequence model); purL, Phosphoribosylformylglycinamidine synthase subunit PurL (P9WHL7; by sequence model)
- Mycobacterium tuberculosis (strain CDC 1551 / Oshkosh): purQ, Phosphoribosylformylglycinamidine synthase subunit PurQ (P9WHL4; by sequence model); purL, Phosphoribosylformylglycinamidine synthase subunit PurL (P9WHL6; by sequence model)
- Mycobacteroides abscessus (strain ATCC 19977 / DSM 44196 / CCUG 20993 / CIP 104536 / JCM 13569 / NCTC 13031 / TMC 1543 / L948) (Mycobacterium abscessus): purL, Phosphoribosylformylglycinamidine synthase subunit PurL (B1MHY1; by sequence model)
- Mycolicibacterium gilvum (strain PYR-GCK) (Mycobacterium gilvum (strain PYR-GCK)): purL, Phosphoribosylformylglycinamidine synthase subunit PurL (A4T7J3; by sequence model)
- Mycolicibacterium paratuberculosis (strain ATCC BAA-968 / K-10) (Mycobacterium paratuberculosis): purL, Phosphoribosylformylglycinamidine synthase subunit PurL (Q743F0; by sequence model); purQ, Phosphoribosylformylglycinamidine synthase subunit PurQ (Q743F9; by sequence model)
- Mycolicibacterium vanbaalenii (strain DSM 7251 / JCM 13017 / BCRC 16820 / KCTC 9966 / NRRL B-24157 / PYR-1) (Mycobacterium vanbaalenii): purL, Phosphoribosylformylglycinamidine synthase subunit PurL (A1TFE0; by sequence model)
- Myxococcus xanthus (strain DK1622): purL, Phosphoribosylformylglycinamidine synthase (Q1D9V4; by sequence model)
- Natronomonas pharaonis (strain ATCC 35678 / DSM 2160 / CIP 103997 / JCM 8858 / NBRC 14720 / NCIMB 2260 / Gabara) (Halobacterium pharaonis): purQ, Phosphoribosylformylglycinamidine synthase subunit PurQ (Q3IMR2; by sequence model); purL, Phosphoribosylformylglycinamidine synthase subunit PurL (Q3IQL3; by sequence model)
- Neisseria gonorrhoeae (strain ATCC 700825 / FA 1090): purL, Phosphoribosylformylglycinamidine synthase (Q5F7J4; by sequence model)
- Neisseria meningitidis serogroup A / serotype 4A (strain DSM 15465 / Z2491): purL, Phosphoribosylformylglycinamidine synthase (Q9JWC5; by sequence model)
- Neisseria meningitidis serogroup B (strain ATCC BAA-335 / MC58): purL, Phosphoribosylformylglycinamidine synthase (Q9JXK5; by sequence model)
- Nitratiruptor sp. (strain SB155-2): purL, Phosphoribosylformylglycinamidine synthase subunit PurL (A6Q3E8; by sequence model)
- Nitrobacter hamburgensis (strain DSM 10229 / NCIMB 13809 / X14): purL, Phosphoribosylformylglycinamidine synthase subunit PurL (Q1QMU2; by sequence model); purQ, Phosphoribosylformylglycinamidine synthase subunit PurQ (Q1QMU3; by sequence model)
- Nitrobacter winogradskyi (strain ATCC 25391 / DSM 10237 / CIP 104748 / NCIMB 11846 / Nb-255): purL, Phosphoribosylformylglycinamidine synthase subunit PurL (Q3ST22; by sequence model); purQ, Phosphoribosylformylglycinamidine synthase subunit PurQ (Q3ST24; by sequence model)
- Nocardia farcinica (strain IFM 10152): purL, Phosphoribosylformylglycinamidine synthase subunit PurL (Q5Z2C3; by sequence model); purQ, Phosphoribosylformylglycinamidine synthase subunit PurQ (Q5Z2C8; by sequence model)
- Nocardioides sp. (strain ATCC BAA-499 / JS614): purL, Phosphoribosylformylglycinamidine synthase subunit PurL (A1SPT8; by sequence model)
- Nostoc punctiforme (strain ATCC 29133 / PCC 73102): purL, Phosphoribosylformylglycinamidine synthase subunit PurL (B2IU46; by sequence model)
- Nostoc sp. (strain PCC 7120 / SAG 25.82 / UTEX 2576): purL, Phosphoribosylformylglycinamidine synthase subunit PurL (Q8YR06; by sequence model); purQ, Phosphoribosylformylglycinamidine synthase subunit PurQ (Q8YU79; by sequence model)
- Novosphingobium aromaticivorans (strain ATCC 700278 / DSM 12444 / CCUG 56034 / CIP 105152 / NBRC 16084 / F199): purL, Phosphoribosylformylglycinamidine synthase subunit PurL (Q2G630; by sequence model); purQ, Phosphoribosylformylglycinamidine synthase subunit PurQ (Q2G9J6; by sequence model)
- Oceanobacillus iheyensis (strain DSM 14371 / CIP 107618 / JCM 11309 / KCTC 3954 / HTE831): purL, Phosphoribosylformylglycinamidine synthase subunit PurL (Q8ES96; by sequence model); purQ, Phosphoribosylformylglycinamidine synthase subunit PurQ (Q8ES97; by sequence model)
- Paracoccus denitrificans (strain Pd 1222): purL, Phosphoribosylformylglycinamidine synthase subunit PurL (A1B943; by sequence model)
- Parafrankia sp. (strain EAN1pec): purL, Phosphoribosylformylglycinamidine synthase subunit PurL (A8LCI3; by sequence model)
- Parasynechococcus marenigrum (strain WH8102): purQ, Phosphoribosylformylglycinamidine synthase subunit PurQ (Q7U831; by sequence model); purL, Phosphoribosylformylglycinamidine synthase subunit PurL (Q7UA92; by sequence model)
- Parvibaculum lavamentivorans (strain DS-1 / DSM 13023 / NCIMB 13966): purL, Phosphoribosylformylglycinamidine synthase subunit PurL (A7HWB1; by sequence model)
- Pasteurella multocida (strain Pm70): purL, Phosphoribosylformylglycinamidine synthase (Q9CLW4; by sequence model)
- Pectobacterium atrosepticum (strain SCRI 1043 / ATCC BAA-672) (Erwinia carotovora subsp. atroseptica): purL, Phosphoribosylformylglycinamidine synthase (Q6D238; by sequence model)
- Pelagibacter ubique (strain HTCC1062): purL, Phosphoribosylformylglycinamidine synthase subunit PurL (Q4FLJ4; by sequence model); purQ, Phosphoribosylformylglycinamidine synthase subunit PurQ (Q4FLJ5; by sequence model)
- Petrotoga mobilis (strain DSM 10674 / SJ95): purL, Phosphoribosylformylglycinamidine synthase subunit PurL (A9BIH4; by sequence model)
- Photobacterium profundum (strain SS9): purL, Phosphoribosylformylglycinamidine synthase (Q6LU24; by sequence model)
- Photorhabdus laumondii subsp. laumondii (strain DSM 15139 / CIP 105565 / TT01) (Photorhabdus luminescens subsp. laumondii): purL, Phosphoribosylformylglycinamidine synthase (Q7N1Z4; by sequence model)
- Picrophilus torridus (strain ATCC 700027 / DSM 9790 / JCM 10055 / NBRC 100828 / KAW 2/3): purL, Phosphoribosylformylglycinamidine synthase subunit PurL (Q6KZR2; by sequence model); purQ, Phosphoribosylformylglycinamidine synthase subunit PurQ (Q6L0V9; by sequence model)
- Prochlorococcus marinus (strain AS9601): purL, Phosphoribosylformylglycinamidine synthase subunit PurL (A2BNC9; by sequence model)
- Prochlorococcus marinus (strain MIT 9215): purL, Phosphoribosylformylglycinamidine synthase subunit PurL (A8G1Z0; by sequence model)
- Prochlorococcus marinus (strain MIT 9301): purL, Phosphoribosylformylglycinamidine synthase subunit PurL (A3PA50; by sequence model)
- Prochlorococcus marinus (strain MIT 9303): purL, Phosphoribosylformylglycinamidine synthase subunit PurL (A2C5J9; by sequence model)
- Prochlorococcus marinus (strain MIT 9312): purQ, Phosphoribosylformylglycinamidine synthase subunit PurQ (Q31B97; by sequence model); purL, Phosphoribosylformylglycinamidine synthase subunit PurL (Q31DI1; by sequence model)
- Prochlorococcus marinus (strain MIT 9313): purQ, Phosphoribosylformylglycinamidine synthase subunit PurQ (Q7V834; by sequence model); purL, Phosphoribosylformylglycinamidine synthase subunit PurL (Q7V9E5; by sequence model)
- Prochlorococcus marinus (strain MIT 9515): purL, Phosphoribosylformylglycinamidine synthase subunit PurL (A2BTV9; by sequence model)
- Prochlorococcus marinus (strain NATL1A): purL, Phosphoribosylformylglycinamidine synthase subunit PurL (A2BZA6; by sequence model)
- Prochlorococcus marinus (strain NATL2A): purL, Phosphoribosylformylglycinamidine synthase subunit PurL (Q46I59; by sequence model); purQ, Phosphoribosylformylglycinamidine synthase subunit PurQ (Q46LE9; by sequence model)
- Prochlorococcus marinus (strain SARG / CCMP1375 / SS120): purQ, Phosphoribosylformylglycinamidine synthase subunit PurQ (Q7VC88; by sequence model); purL, Phosphoribosylformylglycinamidine synthase subunit PurL (Q7VEK9; by sequence model)
- Prochlorococcus marinus subsp. pastoris (strain CCMP1986 / NIES-2087 / MED4): purQ, Phosphoribosylformylglycinamidine synthase subunit PurQ (Q7V1S5; by sequence model); purL, Phosphoribosylformylglycinamidine synthase subunit PurL (Q7V3R5; by sequence model)
- Pseudoalteromonas atlantica (strain T6c / ATCC BAA-1087): purL, Phosphoribosylformylglycinamidine synthase (Q15R69; by sequence model)
- Pseudoalteromonas translucida (strain TAC 125): purL, Phosphoribosylformylglycinamidine synthase (Q3IHZ2; by sequence model)
- Pseudomonas aeruginosa (strain ATCC 15692 / DSM 22644 / CIP 104116 / JCM 14847 / LMG 12228 / 1C / PRS 101 / PAO1): purL, Phosphoribosylformylglycinamidine synthase (Q9HXN2; by sequence model)
- Pseudomonas fluorescens (strain ATCC BAA-477 / NRRL B-23932 / Pf-5): purL, Phosphoribosylformylglycinamidine synthase (Q4KHS6; by sequence model)
- Pseudomonas fluorescens (strain Pf0-1): purL, Phosphoribosylformylglycinamidine synthase (Q3KHL4; by sequence model)
- Pseudomonas putida (strain ATCC 47054 / DSM 6125 / CFBP 8728 / NCIMB 11950 / KT2440): purL, Phosphoribosylformylglycinamidine synthase (Q88P16; by sequence model)
- Pseudomonas savastanoi pv. phaseolicola (strain 1448A / Race 6) (Pseudomonas syringae pv. phaseolicola (strain 1448A / Race 6)): purL, Phosphoribosylformylglycinamidine synthase (Q48LX3; by sequence model)
- Pseudomonas syringae pv. syringae (strain B728a): purL, Phosphoribosylformylglycinamidine synthase (Q4ZX02; by sequence model)
- Pseudomonas syringae pv. tomato (strain ATCC BAA-871 / DC3000): purL, Phosphoribosylformylglycinamidine synthase (Q886W6; by sequence model)
- Pseudothermotoga lettingae (strain ATCC BAA-301 / DSM 14385 / NBRC 107922 / TMO) (Thermotoga lettingae): purL, Phosphoribosylformylglycinamidine synthase subunit PurL (A8F8I3; by sequence model); purQ, Phosphoribosylformylglycinamidine synthase subunit PurQ (A8F8I4; by sequence model)
- Pyrobaculum aerophilum (strain ATCC 51768 / DSM 7523 / JCM 9630 / CIP 104966 / NBRC 100827 / IM2): purL, Phosphoribosylformylglycinamidine synthase subunit PurL (Q8ZZJ7; by sequence model); purQ, Phosphoribosylformylglycinamidine synthase subunit PurQ (Q8ZZJ9; by sequence model)
- Pyrobaculum arsenaticum (strain DSM 13514 / JCM 11321 / PZ6): purL, Phosphoribosylformylglycinamidine synthase subunit PurL (A4WMV7; by sequence model)
- Pyrobaculum calidifontis (strain DSM 21063 / JCM 11548 / VA1): purL, Phosphoribosylformylglycinamidine synthase subunit PurL (A3MXD4; by sequence model)
- Pyrobaculum islandicum (strain DSM 4184 / JCM 9189 / GEO3): purL, Phosphoribosylformylglycinamidine synthase subunit PurL (A1RQQ2; by sequence model)
- Pyrobaculum neutrophilum (strain DSM 2338 / JCM 9278 / NBRC 100436 / V24Sta) (Thermoproteus neutrophilus): purL, Phosphoribosylformylglycinamidine synthase subunit PurL (B1YBM5; by sequence model)
- Pyrococcus abyssi (strain GE5 / Orsay): purQ, Phosphoribosylformylglycinamidine synthase subunit PurQ (Q9UXW5; by sequence model); purL, Phosphoribosylformylglycinamidine synthase subunit PurL (Q9UXW6; by sequence model)
- Pyrococcus furiosus (strain ATCC 43587 / DSM 3638 / JCM 8422 / Vc1): purL, Phosphoribosylformylglycinamidine synthase subunit PurL (Q8U491; by sequence model); purQ, Phosphoribosylformylglycinamidine synthase subunit PurQ (Q8U492; by sequence model)
- Pyrococcus horikoshii (strain ATCC 700860 / DSM 12428 / JCM 9974 / NBRC 100139 / OT-3): purQ, Phosphoribosylformylglycinamidine synthase subunit PurQ (O59619; by sequence model); purL, Phosphoribosylformylglycinamidine synthase subunit PurL (O59621; by sequence model)
- Ralstonia nicotianae (strain ATCC BAA-1114 / GMI1000) (Ralstonia solanacearum): purL, Phosphoribosylformylglycinamidine synthase (Q8XYN6; by sequence model)
- Renibacterium salmoninarum (strain ATCC 33209 / DSM 20767 / JCM 11484 / NBRC 15589 / NCIMB 2235): purL, Phosphoribosylformylglycinamidine synthase subunit PurL (A9WV65; by sequence model)
- Rhizobium etli (strain ATCC 51251 / DSM 11541 / JCM 21823 / NBRC 15573 / CFN 42): purL, Phosphoribosylformylglycinamidine synthase subunit PurL (Q2K7X0; by sequence model); purQ, Phosphoribosylformylglycinamidine synthase subunit PurQ (Q2K7X5; by sequence model)
- Rhizobium etli (strain CIAT 652): purL, Phosphoribosylformylglycinamidine synthase subunit PurL (B3PPS1; by sequence model)
- Rhizobium johnstonii (strain DSM 114642 / LMG 32736 / 3841) (Rhizobium leguminosarum bv. viciae): purL, Phosphoribosylformylglycinamidine synthase subunit PurL (Q1MG23; by sequence model); purQ, Phosphoribosylformylglycinamidine synthase subunit PurQ (Q1MG27; by sequence model)
- Rhizobium leguminosarum bv. trifolii (strain WSM2304): purL, Phosphoribosylformylglycinamidine synthase subunit PurL (B5ZQU1; by sequence model)
- Rhizobium meliloti (strain 1021) (Ensifer meliloti) (Sinorhizobium meliloti): purL, Phosphoribosylformylglycinamidine synthase subunit PurL (Q92PH7; by sequence model); purQ, Phosphoribosylformylglycinamidine synthase subunit PurQ (Q92PI1; by sequence model)
- Rhizobium rhizogenes (strain K84 / ATCC BAA-868) (Agrobacterium radiobacter): purL, Phosphoribosylformylglycinamidine synthase subunit PurL (B9JFQ3; by sequence model)
- Rhodococcus erythropolis (strain PR4 / NBRC 100887): purL, Phosphoribosylformylglycinamidine synthase subunit PurL (C0ZP44; by sequence model)
- Rhodococcus jostii (strain RHA1): purL, Phosphoribosylformylglycinamidine synthase subunit PurL (Q0S766; by sequence model); purQ, Phosphoribosylformylglycinamidine synthase subunit PurQ (Q0S774; by sequence model)
- Rhodococcus opacus (strain B4): purL, Phosphoribosylformylglycinamidine synthase subunit PurL (C1ATA2; by sequence model)
- Rhodopseudomonas palustris (strain ATCC BAA-98 / CGA009): purQ, Phosphoribosylformylglycinamidine synthase subunit PurQ (Q6N376; by sequence model); purL, Phosphoribosylformylglycinamidine synthase subunit PurL (Q6N9F2; by sequence model)
- Rhodopseudomonas palustris (strain BisA53): purL, Phosphoribosylformylglycinamidine synthase subunit PurL (Q07R72; by sequence model)
- Rhodopseudomonas palustris (strain BisB18): purL, Phosphoribosylformylglycinamidine synthase subunit PurL (Q218N3; by sequence model); purQ, Phosphoribosylformylglycinamidine synthase subunit PurQ (Q218N7; by sequence model)
- Rhodopseudomonas palustris (strain BisB5): purL, Phosphoribosylformylglycinamidine synthase subunit PurL (Q13AA1; by sequence model)
- Rhodopseudomonas palustris (strain HaA2): purQ, Phosphoribosylformylglycinamidine synthase subunit PurQ (Q2ITP9; by sequence model); purL, Phosphoribosylformylglycinamidine synthase subunit PurL (Q2ITQ2; by sequence model)
- Rhodopseudomonas palustris (strain TIE-1): purL, Phosphoribosylformylglycinamidine synthase subunit PurL (B3Q7H9; by sequence model)
- Rhodospirillum rubrum (strain ATCC 11170 / ATH 1.1.1 / DSM 467 / LMG 4362 / NCIMB 8255 / S1): purQ, Phosphoribosylformylglycinamidine synthase subunit PurQ (Q2RWI2; by sequence model); purL, Phosphoribosylformylglycinamidine synthase subunit PurL (Q2RWI3; by sequence model)
- Roseobacter denitrificans (strain ATCC 33942 / OCh 114) (Erythrobacter sp. (strain OCh 114)) (Roseobacter denitrificans): purL, Phosphoribosylformylglycinamidine synthase subunit PurL (Q163V9; by sequence model); purQ, Phosphoribosylformylglycinamidine synthase subunit PurQ (Q167J3; by sequence model)
- Rubrobacter xylanophilus (strain DSM 9941 / JCM 11954 / NBRC 16129 / PRD-1): purQ, Phosphoribosylformylglycinamidine synthase subunit PurQ (Q1AXB7; by sequence model)
- Ruegeria pomeroyi (strain ATCC 700808 / DSM 15171 / DSS-3) (Silicibacter pomeroyi): purQ, Phosphoribosylformylglycinamidine synthase subunit PurQ (Q5LS78; by sequence model); purL, Phosphoribosylformylglycinamidine synthase subunit PurL (Q5LS98; by sequence model)
- Ruegeria sp. (strain TM1040) (Silicibacter sp.): purQ, Phosphoribosylformylglycinamidine synthase subunit PurQ (Q1GGM0; by sequence model); purL, Phosphoribosylformylglycinamidine synthase subunit PurL (Q1GHL5; by sequence model)
- Saccharolobus islandicus (strain L.S.2.15 / Lassen #1) (Sulfolobus islandicus): purL, Phosphoribosylformylglycinamidine synthase subunit PurL (C3MQF3; by sequence model)
- Saccharolobus islandicus (strain M.14.25 / Kamchatka #1) (Sulfolobus islandicus): purL, Phosphoribosylformylglycinamidine synthase subunit PurL (C3MW31; by sequence model)
- Saccharolobus islandicus (strain M.16.27) (Sulfolobus islandicus): purL, Phosphoribosylformylglycinamidine synthase subunit PurL (C3N674; by sequence model)
- Saccharolobus islandicus (strain M.16.4 / Kamchatka #3) (Sulfolobus islandicus): purL, Phosphoribosylformylglycinamidine synthase subunit PurL (C4KHN7; by sequence model)
- Saccharolobus islandicus (strain Y.G.57.14 / Yellowstone #1) (Sulfolobus islandicus): purL, Phosphoribosylformylglycinamidine synthase subunit PurL (C3NEN0; by sequence model)
- Saccharolobus islandicus (strain Y.N.15.51 / Yellowstone #2) (Sulfolobus islandicus): purL, Phosphoribosylformylglycinamidine synthase subunit PurL (C3NH14; by sequence model)
- Saccharolobus solfataricus (strain ATCC 35092 / DSM 1617 / JCM 11322 / P2) (Sulfolobus solfataricus): purQ, Phosphoribosylformylglycinamidine synthase subunit PurQ (Q9UX21; by sequence model); purL, Phosphoribosylformylglycinamidine synthase subunit PurL (Q9UX24; by sequence model)
- Saccharomyces cerevisiae (strain ATCC 204508 / S288c) (Baker's yeast): ADE6, Phosphoribosylformylglycinamidine synthase (P38972)
- Salinibacter ruber (strain DSM 13855 / M31): purL, Phosphoribosylformylglycinamidine synthase subunit PurL (Q2RZ77; by sequence model); purQ, Phosphoribosylformylglycinamidine synthase subunit PurQ (Q2S567; by sequence model)
- Salmonella choleraesuis (strain SC-B67): purL, Phosphoribosylformylglycinamidine synthase (Q57LE6; by sequence model)
- Salmonella paratyphi A (strain ATCC 9150 / SARB42): purL, Phosphoribosylformylglycinamidine synthase (Q5PIG8; by sequence model)
- Salmonella typhi: purL, Phosphoribosylformylglycinamidine synthase (Q8Z4L6; by sequence model)
- Salmonella typhimurium (strain LT2 / SGSC1412 / ATCC 700720): purL, Phosphoribosylformylglycinamidine synthase (P74881; by sequence model)
- Schizosaccharomyces pombe (strain 972 / ATCC 24843) (Fission yeast): ade3, Phosphoribosylformylglycinamidine synthase (O14228; curator inference; PMID:967158)
- Shewanella denitrificans (strain OS217 / ATCC BAA-1090 / DSM 15013): purL, Phosphoribosylformylglycinamidine synthase (Q12PR7; by sequence model)
- Shewanella frigidimarina (strain NCIMB 400): purL, Phosphoribosylformylglycinamidine synthase (Q085S1; by sequence model)
- Shewanella oneidensis (strain ATCC 700550 / JCM 31522 / CIP 106686 / LMG 19005 / NCIMB 14063 / MR-1): purL, Phosphoribosylformylglycinamidine synthase (Q8EC57; by sequence model)
- Shewanella sp. (strain MR-4): purL, Phosphoribosylformylglycinamidine synthase (Q0HKU9; by sequence model)
- Shewanella sp. (strain MR-7): purL, Phosphoribosylformylglycinamidine synthase (Q0HX47; by sequence model)
- Shigella boydii serotype 4 (strain Sb227): purL, Phosphoribosylformylglycinamidine synthase (Q31XT0; by sequence model)
- Shigella dysenteriae serotype 1 (strain Sd197): purL, Phosphoribosylformylglycinamidine synthase (Q32D15; by sequence model)
- Shigella sonnei (strain Ss046): purL, Phosphoribosylformylglycinamidine synthase (Q3YYZ8; by sequence model)
- Shouchella clausii (strain KSM-K16) (Alkalihalobacillus clausii): purL, Phosphoribosylformylglycinamidine synthase subunit PurL (Q5WJ86; by sequence model); purQ, Phosphoribosylformylglycinamidine synthase subunit PurQ (Q5WJ87; by sequence model)
- Sinorhizobium fredii (strain HH103): purL, Phosphoribosylformylglycinamidine synthase subunit PurL (Q9KH12; by sequence model)
- Sinorhizobium fredii (strain NBRC 101917 / NGR234): purL, Phosphoribosylformylglycinamidine synthase subunit PurL (C3MD72; by sequence model)
- Sinorhizobium medicae (strain WSM419) (Ensifer medicae): purL, Phosphoribosylformylglycinamidine synthase subunit PurL (A6U9L9; by sequence model)
- Sodalis glossinidius (strain morsitans): purL, Phosphoribosylformylglycinamidine synthase (Q2NS22; by sequence model)
- Sphingopyxis alaskensis (strain DSM 13593 / LMG 18877 / RB2256) (Sphingomonas alaskensis): purQ, Phosphoribosylformylglycinamidine synthase subunit PurQ (Q1GVL0; by sequence model)
- Staphylococcus aureus (strain COL): purL, Phosphoribosylformylglycinamidine synthase subunit PurL (Q5HH15; by sequence model); purQ, Phosphoribosylformylglycinamidine synthase subunit PurQ (Q5HH16; by sequence model)
- Staphylococcus aureus (strain JH1): purL, Phosphoribosylformylglycinamidine synthase subunit PurL (A6U0N7; by sequence model)
- Staphylococcus aureus (strain JH9): purL, Phosphoribosylformylglycinamidine synthase subunit PurL (A5IRV6; by sequence model)
- Staphylococcus aureus (strain MRSA252): purL, Phosphoribosylformylglycinamidine synthase subunit PurL (Q6GI15; by sequence model); purQ, Phosphoribosylformylglycinamidine synthase subunit PurQ (Q6GI16; by sequence model)
- Staphylococcus aureus (strain MSSA476): purL, Phosphoribosylformylglycinamidine synthase subunit PurL (Q6GAE4; by sequence model); purQ, Phosphoribosylformylglycinamidine synthase subunit PurQ (Q6GAE5; by sequence model)
- Staphylococcus aureus (strain MW2): purL, Phosphoribosylformylglycinamidine synthase subunit PurL (Q8NX92; by sequence model); purQ, Phosphoribosylformylglycinamidine synthase subunit PurQ (Q8NX93; by sequence model)
- Staphylococcus aureus (strain Mu3 / ATCC 700698): purL, Phosphoribosylformylglycinamidine synthase subunit PurL (A7X0W1; by sequence model)
- Staphylococcus aureus (strain Mu50 / ATCC 700699): purL, Phosphoribosylformylglycinamidine synthase subunit PurL (P65900; by sequence model); purQ, Phosphoribosylformylglycinamidine synthase subunit PurQ (P65904; by sequence model)
- Staphylococcus aureus (strain N315): purL, Phosphoribosylformylglycinamidine synthase subunit PurL (P65901; by sequence model); purQ, Phosphoribosylformylglycinamidine synthase subunit PurQ (P99166; by sequence model)
- Staphylococcus aureus (strain NCTC 8325 / PS 47): purL, Phosphoribosylformylglycinamidine synthase subunit PurL (Q2FZJ0; by sequence model); purQ, Phosphoribosylformylglycinamidine synthase subunit PurQ (Q2FZJ1; by sequence model)
- Staphylococcus aureus (strain Newman): purL, Phosphoribosylformylglycinamidine synthase subunit PurL (A6QFS7; by sequence model)
- Staphylococcus aureus (strain USA300 / TCH1516): purL, Phosphoribosylformylglycinamidine synthase subunit PurL (A8Z1L1; by sequence model)
- Staphylococcus aureus (strain USA300): purL, Phosphoribosylformylglycinamidine synthase subunit PurL (Q2FI09; by sequence model); purQ, Phosphoribosylformylglycinamidine synthase subunit PurQ (Q2FI10; by sequence model)
- Staphylococcus aureus (strain bovine RF122 / ET3-1): purL, Phosphoribosylformylglycinamidine synthase subunit PurL (Q2YX54; by sequence model); purQ, Phosphoribosylformylglycinamidine synthase subunit PurQ (Q2YX55; by sequence model)
- Staphylococcus carnosus (strain TM300): purL, Phosphoribosylformylglycinamidine synthase subunit PurL (B9DQ38; by sequence model)
- Staphylococcus epidermidis (strain ATCC 12228 / FDA PCI 1200): purL, Phosphoribosylformylglycinamidine synthase subunit PurL (Q8CPN9; by sequence model); purQ, Phosphoribosylformylglycinamidine synthase subunit PurQ (Q8CPP0; by sequence model)
- Staphylococcus epidermidis (strain ATCC 35984 / DSM 28319 / BCRC 17069 / CCUG 31568 / BM 3577 / RP62A): purL, Phosphoribosylformylglycinamidine synthase subunit PurL (Q5HQA1; by sequence model); purQ, Phosphoribosylformylglycinamidine synthase subunit PurQ (Q5HQA2; by sequence model)
- Staphylococcus haemolyticus (strain JCSC1435): purQ, Phosphoribosylformylglycinamidine synthase subunit PurQ (Q4L577; by sequence model); purL, Phosphoribosylformylglycinamidine synthase subunit PurL (Q4L578; by sequence model)
- Staphylococcus saprophyticus subsp. saprophyticus (strain ATCC 15305 / DSM 20229 / NCIMB 8711 / NCTC 7292 / S-41): purQ, Phosphoribosylformylglycinamidine synthase subunit PurQ (Q49WJ2; by sequence model); purL, Phosphoribosylformylglycinamidine synthase subunit PurL (Q49WJ3; by sequence model)
- Streptomyces avermitilis (strain ATCC 31267 / DSM 46492 / JCM 5070 / NBRC 14893 / NCIMB 12804 / NRRL 8165 / MA-4680): purQ, Phosphoribosylformylglycinamidine synthase subunit PurQ (Q82FW3; by sequence model); purL, Phosphoribosylformylglycinamidine synthase subunit PurL (Q82FW4; by sequence model)
- Streptomyces coelicolor (strain ATCC BAA-471 / A3(2) / M145): purL, Phosphoribosylformylglycinamidine synthase subunit PurL (Q9RKK5; by sequence model); purQ, Phosphoribosylformylglycinamidine synthase subunit PurQ (Q9RKK6; by sequence model)
- Sulfolobus acidocaldarius (strain ATCC 33909 / DSM 639 / JCM 8929 / NBRC 15157 / NCIMB 11770): purL, Phosphoribosylformylglycinamidine synthase subunit PurL (Q4J8F8; by sequence model)
- Sulfurimonas denitrificans (strain ATCC 33889 / DSM 1251) (Thiomicrospira denitrificans (strain ATCC 33889 / DSM 1251)): purL, Phosphoribosylformylglycinamidine synthase subunit PurL (Q30T55; by sequence model); purQ, Phosphoribosylformylglycinamidine synthase subunit PurQ (Q30TB2; by sequence model)
- Sulfurisphaera tokodaii (strain DSM 16993 / JCM 10545 / NBRC 100140 / 7) (Sulfolobus tokodaii): purL, Phosphoribosylformylglycinamidine synthase subunit PurL (Q970V6; by sequence model)
- Sulfurovum sp. (strain NBC37-1): purL, Phosphoribosylformylglycinamidine synthase subunit PurL (A6QAK6; by sequence model)
- Symbiobacterium thermophilum (strain DSM 24528 / JCM 14929 / IAM 14863 / T): purQ, Phosphoribosylformylglycinamidine synthase subunit PurQ (Q67KF7; by sequence model); purL, Phosphoribosylformylglycinamidine synthase subunit PurL (Q67KF8; by sequence model)
- Synechococcus elongatus (strain ATCC 33912 / PCC 7942 / FACHB-805) (Anacystis nidulans R2): purQ, Phosphoribosylformylglycinamidine synthase subunit PurQ (Q31Q18; by sequence model); purL, Phosphoribosylformylglycinamidine synthase subunit PurL (Q55041; by sequence model)
- Synechococcus sp. (strain ATCC 27144 / PCC 6301 / SAUG 1402/1) (Anacystis nidulans): purL, Phosphoribosylformylglycinamidine synthase subunit PurL (Q5N1Y6; by sequence model); purQ, Phosphoribosylformylglycinamidine synthase subunit PurQ (Q5N459; by sequence model)
- Synechococcus sp. (strain CC9605): purQ, Phosphoribosylformylglycinamidine synthase subunit PurQ (Q3AII4; by sequence model); purL, Phosphoribosylformylglycinamidine synthase subunit PurL (Q3ANP7; by sequence model)
- Synechococcus sp. (strain CC9902): purQ, Phosphoribosylformylglycinamidine synthase subunit PurQ (Q3AYR1; by sequence model); purL, Phosphoribosylformylglycinamidine synthase subunit PurL (Q3B100; by sequence model)
- Synechococcus sp. (strain JA-2-3B'a(2-13)) (Cyanobacteria bacterium Yellowstone B-Prime): purL, Phosphoribosylformylglycinamidine synthase subunit PurL (Q2JI39; by sequence model); purQ, Phosphoribosylformylglycinamidine synthase subunit PurQ (Q2JPK0; by sequence model)
- Synechococcus sp. (strain JA-3-3Ab) (Cyanobacteria bacterium Yellowstone A-Prime): purL, Phosphoribosylformylglycinamidine synthase subunit PurL (Q2JQL7; by sequence model); purQ, Phosphoribosylformylglycinamidine synthase subunit PurQ (Q2JWK2; by sequence model)
- Synechococcus sp. (strain WH7803): purL, Phosphoribosylformylglycinamidine synthase subunit PurL (A5GHL4; by sequence model)
- Synechocystis sp. (strain ATCC 27184 / PCC 6803 / Kazusa): purL, Phosphoribosylformylglycinamidine synthase subunit PurL (P72644; by sequence model); purS, Phosphoribosylformylglycinamidine synthase subunit PurS (Q55842; by sequence model); purQ, Phosphoribosylformylglycinamidine synthase subunit PurQ (Q55843; by sequence model)
- Thermoanaerobacter pseudethanolicus (strain ATCC 33223 / 39E) (Clostridium thermohydrosulfuricum): purL, Phosphoribosylformylglycinamidine synthase subunit PurL (B0KBQ5; by sequence model)
- Thermoanaerobacter sp. (strain X514): purL, Phosphoribosylformylglycinamidine synthase subunit PurL (B0K3Q4; by sequence model)
- Thermobifida fusca (strain YX): purL, Phosphoribosylformylglycinamidine synthase subunit PurL (Q47TL8; by sequence model)
- Thermococcus gammatolerans (strain DSM 15229 / JCM 11827 / EJ3): purL, Phosphoribosylformylglycinamidine synthase subunit PurL (C5A4U6; by sequence model)
- Thermococcus kodakarensis (strain ATCC BAA-918 / JCM 12380 / KOD1) (Pyrococcus kodakaraensis (strain KOD1)): purL, Phosphoribosylformylglycinamidine synthase subunit PurL (Q5JFL7; by sequence model); purQ, Phosphoribosylformylglycinamidine synthase subunit PurQ (Q5JFP4; by sequence model)
- Thermococcus sibiricus (strain DSM 12597 / MM 739): purL, Phosphoribosylformylglycinamidine synthase subunit PurL (C6A0I0; by sequence model)
- Thermomicrobium roseum (strain ATCC 27502 / DSM 5159 / P-2): purQ, Phosphoribosylformylglycinamidine synthase subunit PurQ (B9KZ37; by sequence model); purL, Phosphoribosylformylglycinamidine synthase subunit PurL (B9KZ38; by sequence model)
- Thermoplasma acidophilum (strain ATCC 25905 / DSM 1728 / JCM 9062 / NBRC 15155 / AMRC-C165): purQ, Phosphoribosylformylglycinamidine synthase subunit PurQ (Q9HIM1; by sequence model); purL, Phosphoribosylformylglycinamidine synthase subunit PurL (Q9HJA4; by sequence model)
- Thermoplasma volcanium (strain ATCC 51530 / DSM 4299 / JCM 9571 / NBRC 15438 / GSS1): purL, Phosphoribosylformylglycinamidine synthase subunit PurL (Q97BD5; by sequence model); purQ, Phosphoribosylformylglycinamidine synthase subunit PurQ (Q97C36; by sequence model)
- Thermosynechococcus vestitus (strain NIES-2133 / IAM M-273 / BP-1): purQ, Phosphoribosylformylglycinamidine synthase subunit PurQ (Q8DGX5; by sequence model); purL, Phosphoribosylformylglycinamidine synthase subunit PurL (Q8DIA7; by sequence model)
- Thermus thermophilus (strain ATCC 27634 / DSM 579 / HB8): purQ, Phosphoribosylformylglycinamidine synthase subunit PurQ (Q5SI57; by sequence model); purL, Phosphoribosylformylglycinamidine synthase subunit PurL (Q5SMH8; by sequence model)
- Thermus thermophilus (strain ATCC BAA-163 / DSM 7039 / HB27): purL, Phosphoribosylformylglycinamidine synthase subunit PurL (Q72IH7; by sequence model); purQ, Phosphoribosylformylglycinamidine synthase subunit PurQ (Q72IH9; by sequence model)
- Treponema denticola (strain ATCC 35405 / DSM 14222 / CIP 103919 / JCM 8153 / KCTC 15104): purQ, Phosphoribosylformylglycinamidine synthase subunit PurQ (Q73MV2; by sequence model)
- Trichormus variabilis (strain ATCC 29413 / PCC 7937) (Anabaena variabilis): purL, Phosphoribosylformylglycinamidine synthase subunit PurL (Q3M6Z4; by sequence model); purQ, Phosphoribosylformylglycinamidine synthase subunit PurQ (Q3MG53; by sequence model)
- Tropheryma whipplei (strain TW08/27) (Whipple's bacillus): purL, Phosphoribosylformylglycinamidine synthase subunit PurL (Q83H66; by sequence model)
- Tropheryma whipplei (strain Twist) (Whipple's bacillus): purL, Phosphoribosylformylglycinamidine synthase subunit PurL (Q83FE8; by sequence model)
- Vibrio cholerae serotype O1 (strain ATCC 39315 / El Tor Inaba N16961): purL, Phosphoribosylformylglycinamidine synthase (Q9KTN2; by sequence model)
- Vibrio parahaemolyticus serotype O3:K6 (strain RIMD 2210633): purL, Phosphoribosylformylglycinamidine synthase (Q87RW0; by sequence model)
- Vibrio vulnificus (strain CMCP6): purL, Phosphoribosylformylglycinamidine synthase (Q8DF81; by sequence model)
- Vibrio vulnificus (strain YJ016): purL, Phosphoribosylformylglycinamidine synthase (Q7MN70; by sequence model)
- Wolinella succinogenes (strain ATCC 29543 / DSM 1740 / CCUG 13145 / JCM 31913 / LMG 7466 / NCTC 11488 / FDC 602W) (Vibrio succinogenes): purL, Phosphoribosylformylglycinamidine synthase subunit PurL (Q7M9L5; by sequence model); purQ, Phosphoribosylformylglycinamidine synthase subunit PurQ (Q7M9X7; by sequence model)
- Xanthomonas campestris pv. campestris (strain ATCC 33913 / DSM 3586 / NCPPB 528 / LMG 568 / P 25): purL, Phosphoribosylformylglycinamidine synthase (Q8PCQ7; by sequence model)
- Xanthomonas citri pv. citri (strain 306): purL, Phosphoribosylformylglycinamidine synthase (Q8PGR7; by sequence model)
- Xylella fastidiosa (strain 9a5c): purL, Phosphoribosylformylglycinamidine synthase (Q9PDF6; by sequence model)
- Xylella fastidiosa (strain Temecula1 / ATCC 700964): purL, Phosphoribosylformylglycinamidine synthase (Q87DN2; by sequence model)
- Yersinia pestis: purL, Phosphoribosylformylglycinamidine synthase (Q8ZCQ2; by sequence model)
- Yersinia pestis bv. Antiqua (strain Antiqua): purL, Phosphoribosylformylglycinamidine synthase (Q1C5E7; by sequence model)
- Yersinia pestis bv. Antiqua (strain Nepal516): purL, Phosphoribosylformylglycinamidine synthase (Q1CKD2; by sequence model)
- Yersinia pseudotuberculosis serotype I (strain IP32953): purL, Phosphoribosylformylglycinamidine synthase (Q667W1; by sequence model)
- Zymomonas mobilis subsp. mobilis (strain ATCC 31821 / ZM4 / CP4): purQ, Phosphoribosylformylglycinamidine synthase subunit PurQ (Q5NMA4; by sequence model); purL, Phosphoribosylformylglycinamidine synthase subunit PurL (Q9REQ6; by sequence model)

Literature: PMID:13416226, PMID:2659070, PMID:15301530, PMID:8110788, PMID:17154526
